Possible Homo sapiens genes, matched automatically to the figure's text: EDNRA, EDNRB, HRAS, GRB2, PDGFRB, RAC1, AGTR1, ITGB3, NOTCH1, NOX4, TAB1, DAB2, ITGB1, ITGAV, XIAP, NFKBIA, TMSB4X, DDX5, CTNNB1, HEY1, PTEN, CDH1, CDH5, ACTA2, SP1, CCND1, MMP1, MIR124-3, MIR1243, CD34, CDK2, CDK4, PTH, TIMP2, TIMP1, HGF, FGF2, VEGFA
Possible Mus musculus genes, matched automatically to the figure's text: Ednra, Ednrb, Pdgfa, Sig, Grb2, Pdgfrb, Rac1, Itgb3, Notch1, Nox4, Tab1, Dab2, Itgb1, Itgav, Xiap, Nfkbia, Tmsb4x, Src, Ddx5, Ctnnb1, Hey1, Pten, Cdh1, Cdh5, Acta2, Smad3, Myc, Sp1, Ccnd1, Ng, Smad2, Cd34, Smad7, Cdk2, Cdk4, Pth, Timp2, Timp1, Hgf, nt, Fgf2, Vegfa

Caption: Causal network of transforming growth factor-beta (TGF-β) signaling pathways enriched with microRNA (miRNA) targets. TGF-β signaling cascades were programmatically derived from corresponding top enriched Clarivate pathway maps as described in methods. Green and red arrows represent activating or inhibiting connection between proteins, respectively. Gray arrows represent a connection with an unclear effect or technical connections (eg, interactions between an object which represents multiple proteins or individual proteins). Thermometers in the network mark the targets of the top 5 notable miRNAs (thermometers 1 through 5), as well as the targets with neurological associations identified from the different ontologies (thermometers 6 through 8).
Paper: Profiling Secreted miRNA Biomarkers of Chemical-Induced Neurodegeneration in Human iPSC-Derived Neurons. Dahea You, et al. Toxicol Sci. 2022 Apr;186(2):221-241. PMC8963304, F8
Pathway figure: Profiling Secreted miRNA Biomarkers of Chemical-Induced Neurodegeneration in Human iPSC-Derived Neurons
